RPL7P38 (Homo sapiens): relations recorded in Comparative Toxicogenomics Database

RPL7P38 is affected by S-(1,2-dichlorovinyl)-L-cysteine [PMID 35811015].